Nitro Compounds
Mus musculus, Comparative Toxicogenomics Database, MeSH D009574

Effects on cell and tissue processes:
- 23-epi-26-deoxyactein inhibits the reaction [[Antimycin A results in increased tyrosine metabolic process] which results in increased abundance of Nitro Compounds], in Osteoblasts, Cell Line (PMID 22180388)
- acetovanillone inhibits the reaction [[Antimycin A results in increased tyrosine metabolic process] which results in increased abundance of Nitro Compounds], in Osteoblasts, Cell Line (PMID 21538410)
- [Antimycin A results in increased tyrosine metabolic process] which results in increased abundance of Nitro Compounds, in Osteoblasts, Cell Line (PMID 21538410, 22180388)
